Organism: Baumannia cicadellinicola subsp. Homalodisca coagulata

Sub-pathway: biotin from 7,8-diaminononanoate
Step 1 of 2: ATP-dependent dethiobiotin synthetase BioD, gene bioD (BCI_0249), UniProt Q1LTL5, EC 6.3.3.3
  (7R,8S)-7,8-diammoniononanoate + CO2 + ATP = (4R,5S)-dethiobiotin + ADP + phosphate + 3 H(+) [RHEA:15805]
  Cofactors: Mg(2+)
  Location: Cytoplasm
  Function: Catalyzes a mechanistically unusual reaction, the ATP-dependent insertion of CO2 between the N7 and N8 nitrogen atoms of 7,8-diaminopelargonic acid (DAPA, also called 7,8-diammoniononanoate) to form a ureido ring.
  Evidence for the pathway: by sequence model
Step 2 of 2: Biotin synthase, gene bioB (BCI_0246), UniProt Q1LTL8, EC 2.8.1.6
  (4R,5S)-dethiobiotin + (sulfur carrier)-SH + 2 reduced [2Fe-2S]-[ferredoxin] + 2 S-adenosyl-L-methionine = (sulfur carrier)-H + biotin + 2 5'-deoxyadenosine + 2 L-methionine + 2 oxidized [2Fe-2S]-[ferredoxin] [RHEA:22060]
  Cofactors: [4Fe-4S] cluster, [2Fe-2S] cluster
  Evidence for the pathway: by sequence model

Pathway: biotin biosynthesis (cofactor biosynthesis) in Baumannia cicadellinicola subsp. Homalodisca coagulata.
